Reaction: hexadecanoate + H(+) + H2O2 = CO2 + 1-pentadecene + 2 H2O
Mass and charge balanced.

The same reaction in each source database:
- MetaCyc: palmitate + hydrogen peroxide + H+ => 1-pentadecene + CO2 + 2 H2O
- ModelSEED: H2O2 + H+ + Palmitate = 2 H2O + CO2 + 1-pentadecene

Names: palmitate reductase/decarboxylase; RXN-13254.c

Source identifiers: MetaCyc RXN-13254, ModelSEED rxn23499
MetaNetX MNXR117975
